A compound

[Properties]
- Formula: C20H30O3
- Exact mass: 318.2195
- Mol weight: 318.45

Name of this compound: 17beta-Hydroxy-16alpha-methoxy-androst-4-en-3-one
KEGG compound C14929

[Cross-references]
- PubChem: 17395927
- ChEBI: 79454
- J-GLOBAL: J2.790.732F
